(+)-malbrancheamide B (cpd38693) in ModelSEED biochemistry

formula C21H24ClN3O, charge 0; SMILES CC1(C)c2[nH]c3cc(Cl)ccc3c2C[C@@]23CN4CCC[C@]4(C[C@@H]12)C(=O)N3; InChIKey DXPVAKSJZFQGSS-DQLDELGASA-N

MetaCyc CPD-25414; ChEBI 145677

Formed in:
- FAD + H+ + Cl- + (+)-premalbrancheamide <=> FADH2 + (+)-malbrancheamide B (rxn55236)
- O2 + H+ + Cl- + FADH2 + (+)-premalbrancheamide => 2 H2O + FAD + (+)-malbrancheamide B (rxn58602)
Consumed in:
- FAD + H+ + Cl- + (+)-malbrancheamide B <=> FADH2 + (+)-malbrancheamide (rxn55238)
- FAD + H+ + HBr + (+)-malbrancheamide B <=> FADH2 + (+)-malbrancheamide D (rxn55315)
- O2 + H+ + Cl- + FADH2 + (+)-malbrancheamide B => 2 H2O + FAD + (+)-malbrancheamide (rxn59772)